Pathway: glycerophospholipid metabolism
Organism: Streptococcus suis (strain 98HAH33)

Class: Membrane lipid metabolism

Member: Glycerol-3-phosphate dehydrogenase [NAD(P)+], gene gpsA (SSU98_2040), UniProt A4W4A9, EC 1.1.1.94
  dihydroxyacetone phosphate + NADH + H(+) => sn-glycerol 3-phosphate + NAD(+) [RHEA:11092]
  dihydroxyacetone phosphate + NADPH + H(+) => sn-glycerol 3-phosphate + NADP(+) [RHEA:11096]
  Location: Cytoplasm
  Evidence for the pathway: by sequence model
